Fungal endophytes of Brassicaceae: Molecular interactions and crop benefits
Fungal endophytes of Brassicaceae: Molecular interactions and crop benefits. Jorge Poveda, et al. Front Plant Sci. 2022;13:932288. PMC9390090, F2

Diagram showing the three stages of the GSL biosynthetic pathway: chain elongation of the precursor amino acid, formation of the GSL core structure, and minor modifications of the amino acid side chain process.
